RLBP1, retinaldehyde binding protein 1 (Homo sapiens)
=====================================================

Lipid-related gene in the LIPID MAPS Proteome Database (LMP001843). Gene ID 6017. UniProt P12271.

Synonyms: CRALBP
Alternate names: retinaldehyde-binding protein 1; cellular retinaldehyde-binding protein; cellular retinaldehyde-binding protein-1
Map Location: 15q26
Summary: The protein encoded by this gene is a 36-kD water-soluble protein which carries 11-cis-retinaldehyde or 11-cis-retinal as physiologic ligands. It may be a functional component of the visual cycle. Mutations of this gene have been associated with severe rod-cone dystrophy, Bothnia dystrophy (nonsyndromic autosomal recessive retinitis pigmentosa) and retinitis punctata albescens. [provided by RefSeq, Jul 2008]
Disease: Bothnia retinal dystrophy (BRD) [MIM
Disease: Retinitis pigmentosa autosomal recessive (ARRP) [MIM
Disease: Retinitis punctata albescens (RPA) [MIM
Disease: Rod-cone dystrophy Newfoundland (NFRCD) [MIM
Function: Soluble retinoid carrier essential the proper function of both rod and cone photoreceptors. Participates in the regeneration of active 11-cis-retinol and 11-cis-retinaldehyde, from the inactive 11-trans products of the rhodopsin photocycle and in the de novo synthesis of these retinoids from 11-trans metabolic precursors. The cycling of retinoids between photoreceptor and adjacent pigment epithelium cells is known as the 'visual cycle'.
Similarity: Contains 1 CRAL-TRIO domain. {ECO
Subcellular Location: Cytoplasm.
Tissue Specificity: Retina and pineal gland. Not present in photoreceptor cells but is expressed abundantly in the adjacent retinal pigment epithelium (RPE) and in the Mueller glial cells of the retina.
Reactome pathways: The canonical retinoid cycle in rods (twilight vision); The retinoid cycle in cones (daylight vision)
GO function: 11-cis retinal binding (IEA); retinol binding (IEA); transporter activity (IEA)
GO process: phototransduction, visible light (TAS); retinoid metabolic process (TAS); visual perception (TAS); vitamin A metabolic process (TAS)
GO component: cell body (IEA); cytosol (TAS)
Domains: CRAL-TRIO domain; CRAL/TRIO, N-terminal domain; Cellular retinaldehyde binding/alpha-tocopherol transport